PTPRG (protein tyrosine phosphatase, receptor type, G)
Signalling relations curated in SPIKE. Organism: Homo sapiens.

- Upstream: MYC inhibits (-) PTPRG by transcription regulation. MYC putative target genes [Zeller 2006, PMID 17093053]
- Interacts with: CBL [PMID 19167335]; PDK1 [PMID 19167335]; ERBB2 [PMID 19167335]; WAS [PMID 19167335]; PTPRG [PMID 15978577]; PTPRG [PMID 15978577]; CDH2 [PMID 19167335]; MAPK3 [PMID 19167335]; CTNNB1 [PMID 19167335]; TEK [PMID 19167335]; TEC [PMID 19167335]; TIE1 [PMID 19167335]; TPM3 [PMID 19167335]; GRIN2B [PMID 19167335]